MNXR164369: reaction in the MetaNetX namespace

Reaction: O-(S-3R-hydroxyhexadecanoylpantetheine-4'-phosphoryl)-L-serine residue + glycine = a soluble [acyl-carrier protein] + N-(3-Hydroxy-1-oxohexadecyl)-glycine
Mass and charge balanced.
EC numbers: 2.3.1

The same reaction in each source database:
- MetaCyc RXN-19519: a (3R)-3-hydroxyhexadecanoyl-[acp] + glycine => commendamide + a soluble [acyl-carrier protein] + H+
